Phosphatidylinositol 3-kinase/protein kinase B pathway is involved in cell growth, differentiation, and tumorigenesis
Role of myosin heavy chain 9 in gastrointestinal tumorigenesis: A comprehensive review. Xue-Fan Zeng, et al. World J Gastrointest Oncol. 2025 Jun 15;17(6). PMC12179916, F3

Phosphatidylinositol 3-kinase/protein kinase B pathway is involved in cell growth, differentiation, and tumorigenesis. When the ligand binds to the membrane receptor, the receptor and myosin heavy chain 9 activate phosphatidylinositol 3-kinase, which then catalyzes the formation of phosphatidylinositol-3-phosphate from phosphatidylinositol 4,5-biphosphate on the inner surface of the membrane. As the second messenger, phosphatidylinositol-3-phosphate further activates protein kinase B. Protein kinase B can activate the downstream mammalian target of rapamycin pathway, which can phosphorylate and activate S6 kinase 1 and 4E-binding protein, and finally participate in gene expression. PI3K: Phosphatidylinositol 3-kinase; AKT: Protein kinase B; mTOR: Mammalian target of rapamycin. MYH9: Myosin heavy chain 9; PI3K: Phosphatidylinositol 3-kinase; AKT: Protein kinase B; mTOR: Mammalian target of rapamycin; PIP2: Phosphatidylinositol 4,5-biphosphate; PIP3: Phosphatidylinositol-3-phosphate; S6K1: S6 kinase 1; 4EBP: 4E-binding protein; PTEN: Phosphatase and tensin homolog

Candidate Homo sapiens genes, from OCR of the figure and alias matching: PIK3CA, PIK3CB, PIK3CD, PIK3CG, PIK3R3, PIK3R4, PIK3R5, PIK3R6, PIK3R1, PIK3R2, PTEN, AKT1, AKT2, AKT3, MTOR, RPS6KB1
